MNXR115680: alanylphosphatidylglycerol synthase

Reaction: an L-alanyl-[tRNAPro] + phosphatidylglycerol 12:0 = 3-O-L-alanyl-1-O-phosphatidylglycerol + a tRNAAla
Not balanced or not checked.
Compounds:
- an L-alanyl-[tRNAPro] (MNXM162942; metacycM:Ala-tRNA-Pro), C31H40N12O22P3*, charge -2, SMILES [*]OP(=O)([O-])OC[C@H]1O[C@@H](N2C=CC(N)=NC2=O)[C@H](O)[C@@H]1OP(=O)([O-])OC[C@H]1O[C@@H](N2C=CC(N)=NC2=O)[C@H](O)[C@@H]1OP(=O)([O-])OC[C@H]1O[C@@H](N2C=NC3=C(N)N=CN=C32)[C@H](OC(=O)[C@H](C)[NH3+])[C@@H]1O
- phosphatidylglycerol 12:0 (MNXM730279; chebi:73879), C8H13O10P*2, charge 0, SMILES [*]C(=O)OC[C@H](COP(=O)(O)OC[C@@H](O)CO)OC([*])=O
- 3-O-L-alanyl-1-O-phosphatidylglycerol (MNXM730781; metacycM:3-O-L-ALANYL-1-O-PHOSPHATIDYLGLYCEROL), C11H18NO11P*2, charge 0, SMILES [*]C(=O)OC[C@H](COP(=O)([O-])OC[C@@H](O)COC(=O)[C@H](C)[NH3+])OC([*])=O
- a tRNAAla (MNXM89576; metacycM:ALA-tRNAs), C28H34N11O21P3*, charge -3, SMILES [*]OP(=O)([O-])OC[C@H]1O[C@@H](N2C=CC(N)=NC2=O)[C@H](O)[C@@H]1OP(=O)([O-])OC[C@H]1O[C@@H](N2C=CC(N)=NC2=O)[C@H](O)[C@@H]1OP(=O)([O-])OC[C@H]1O[C@@H](N2C=NC3=C(N)N=CN=C32)[C@H](O)[C@@H]1O
EC numbers: 2.3.2.11 (alanylphosphatidylglycerol synthase)

The same reaction in each source database:
- MetaCyc ALANYLPHOSPHATIDYLGLYCEROL-SYNTHASE-RXN: an L-alanyl-[tRNAAla] + a phosphatidylglycerol = a tRNAAla + 3-O-L-alanyl-1-O-phosphatidylglycerol
